A compound

Properties:
  Formula: C11H11NO2
  Exact mass: 189.0790
  Mol weight: 189.21

Reactions:
  S-Adenosyl-L-methionine + Indole-3-acetate <=> S-Adenosyl-L-homocysteine + this compound (R10452, EC 2.1.1.278)

The compound described above: Methyl (indol-3-yl)acetate
KEGG compound C20635

Cross-references:
  CAS: 1912-33-0
  PubChem: 172232359
